# Methyl salicylate and diphenhydramine
KEGG drug D08731
Also called: Air salonpas (TN)

[Properties]
- Component: Methyl salicylate, Diphenhydramine, Glycol salicylate, l-Menthol, d-Camphor, Benzyl nicotinate

[Efficacy]
- Analgesic, Anti-inflammatory

[Interactions]
- Drug interaction

[Classification]
- Therapeutic category of drugs in Japan > 2  Agents affecting individual organs > 26  Epidermides > 264  Analgesics, anti-itchings, astringents, anti-inflammatory agents > 2649  Others

[Comment]
- Therapeutic category: 2649
- Product: D08731<JP>

[Cross-references]
- PubChem: 96025414
- » Japanese version   » Back
